Organism: Pseudomonas aeruginosa PAO1
Location: Cytoplasmic
General function: regulation of transcription, DNA-templated, DNA-templated transcription, initiation, positive regulation of biological process
Specific function: DNA binding, sequence-specific DNA binding transcription factor activity, sigma factor activity, sigma factor activity, sigma factor activity, sigma factor activity, sigma factor activity

Gene Ontology
Function: DNA binding; sequence-specific DNA binding transcription factor activity; sigma factor activity; sigma factor activity; sigma factor activity; sigma factor activity; sigma factor activity
Process: regulation of transcription, DNA-templated; DNA-templated transcription, initiation; positive regulation of biological process

Protein: FpvI (fpvI, PA2387)